Target: MYEOV
Organism: Homo sapiens
Identifier: Q96EZ4
Protein name: Myeloma-overexpressed gene protein

Regulation collected from pathway and interaction resources:
Signalling regulators without a cited paper, each activates MYEOV: CXCL12, DEXI [Wang]
AR (Androgen receptor) regulates transcription of MYEOV [HTRIdb; PMID 20610535]
hsa-miR-490-5p targets the mRNA of MYEOV [miRTarBase; PMID 31894478]

Intercellular roles and location: intracellular, transmembrane, transmembrane predicted